Polyketide sugar unit biosynthesis in an unnamed organism
Subsystem of iKS1317 (BioModels BIOMD0000001087), a genome-scale metabolic model of an unnamed organism. It holds 4 reactions and 5 genes.
The model assigns no subsystems; reactions are grouped by the KEGG pathway of their KEGG reaction, so a group may be only a fragment of its pathway.

1. glucose-1-phosphate cytidylyltransferase (G1PTT), EC 2.7.7.24
   dTTP + D-Glucose 1-phosphate + H+ => dTDPglucose + Diphosphate  (cytoplasm)
   Genes: SCF62.19 [SCO0393]

2. dTDPglucose 4,6-dehydratase (TDPGDH), EC 4.2.1.46
   dTDPglucose => dTDP-4-dehydro-6-deoxy-D-glucose + H2O  (cytoplasm)
   Genes: SCF81.08c [SCO0749] or SC6C5.15 [SCO6179]

3. dTDP-4-dehydrorhamnose 3,5-epimerase (TDPDRE), EC 5.1.3.13
   dTDP-4-dehydro-6-deoxy-D-glucose => dTDP-4-dehydro-6-deoxy-L-mannose  (cytoplasm)
   Genes: SCF62.26 [SCO0400]

4. dTDP-4-dehydrorhamnose reductase (TDPDRR), EC 1.1.1.133
   dTDP-4-dehydro-6-deoxy-L-mannose + H+ + Nicotinamide adenine dinucleotide phosphate - reduced => dTDP-L-rhamnose + Nicotinamide adenine dinucleotide phosphate  (cytoplasm)
   Genes: SC8A11.22 [SCO7194]